Pathway: tetrahydrofolate interconversion
Organism: Thermobifida fusca (strain YX)

Class: One-carbon metabolism

Member: Bifunctional protein FolD, gene folD (Tfu_2571), UniProt Q47LR8, EC 1.5.1.5, 3.5.4.9
  (6R)-5,10-methylene-5,6,7,8-tetrahydrofolate + NADP(+) = (6R)-5,10-methenyltetrahydrofolate + NADPH [RHEA:22812]
  (6R)-5,10-methenyltetrahydrofolate + H2O = (6R)-10-formyltetrahydrofolate + H(+) [RHEA:23700]
  Evidence for the pathway: by sequence model
Member: Serine hydroxymethyltransferase, gene glyA (Tfu_2353), UniProt Q47MD6, EC 2.1.2.1
  (6R)-5,10-methylene-5,6,7,8-tetrahydrofolate + glycine + H2O = (6S)-5,6,7,8-tetrahydrofolate + L-serine [RHEA:15481]
  Cofactors: pyridoxal 5'-phosphate
  Location: Cytoplasm
  Function: Catalyzes the reversible interconversion of serine and glycine with tetrahydrofolate (THF) serving as the one-carbon carrier. This reaction serves as the major source of one-carbon groups required for the biosynthesis of purines, thymidylate, methionine, and other important biomolecules. Also exhibits THF-independent aldolase activity toward beta-hydroxyamino acids, producing glycine and aldehydes, via a retro-aldol mechanism.
  Evidence for the pathway: by sequence model
